Caption: IL-7 induced intracellular signaling pathways. The non-hematopoietic cell-derived cytokine IL-7 has to combine with the IL-7R on the cell membrane to realize its biological activity. IL-7R complex is a transmembrane heterodimer consisting of two subunits, the ligand-binding IL-7 receptor α chain and the common signal-transducing γ chain (γc chain), which is shared by IL-7R, IL-2R, IL-4R, IL-9R, IL-15R, and IL-21R. JAK/STAT, PI3K-Akt, and MAPK signaling pathways are involved and have specific roles in IL-7-mediated functions. Upon IL-7 binding to its receptor, IL-7Rα, the α and γc subunits dimerize. This induces intracellular, non-receptor tyrosine kinases, Janus kinases (JAK) 1 and 3, to activate and mediate the IL-7 signaling transduction. To this end, the transcription factor Miz1 (Myc-interacting zinc finger protein 1) recruits JAK1 to IL-7Rα. This induces phosphorylation of JAK1 and JAK3, which in turn triggers STAT5 phosphorylation with subsequent dimerization to regulate gene expression, i.e., stimulate anti-apoptotic gene expression and inhibit pro-apoptotic gene expression. On the other hand, JAK1 and JAK3 phosphorylation leads to the activation of MAPK and PI3K-Akt signaling pathway as presented in the figure
Paper: The role of interleukin‑7 serum level as biological marker in breast cancer: a cross‑sectional, observational, and analytical study. Faton Sermaxhaj, et al. World J Surg Oncol. 2022;20:225. PMC9258073, F1
Pathway figure: Interleukin‑7 serum level as biological marker in breast cancer: a cross‑sectional, observational, and analytical study
